Organism: Homo sapiens
Source: DisGeNet, disease

Members (6):
- ABL1, FOXC2, RARG, SKI, TGFB2, TMCO1

Category: Congenital musculoskeletal anomalies